Olfr1308 (MGI:MGI:3031142)
GO-CAM causal activity model. Organism: Mus musculus.

Annotated activities:
- Or4f57 acts causally upstream of or within G protein-coupled receptor signaling pathway [sequence alignment: PMID 14611657]
- Or4f57 acts causally upstream of or within sensory perception of smell [sequence alignment: PMID 14611657]
- Or4f57 has olfactory receptor activity [sequence alignment: PMID 14611657]
Other statements:
- Or4f57 (located in membrane) [sequence alignment: PMID 14611657]